Peptidyl(2-hydroxyglycine) (cpd37292) in ModelSEED biochemistry

formula C6H9N3O5R2, charge 0, mass 0.0

Synonyms: Peptidylamidoglycolate; peptidyl 2-hydroxyglycine

KEGG C03303

Formed in:
- O2 + L-Ascorbate + H+ + Peptidylglycine <=> H2O + Dehydroascorbate + Peptidyl(2-hydroxyglycine) (rxn06524, EC 1.14.17.3)
Consumed in:
- Peptidyl(2-hydroxyglycine) <=> Glyoxalate + Peptidyl amide (rxn48574)